# sucrose:(acceptor) 3-oxidoreductase
KEGG reaction R00807

Equation
Sucrose + FAD <=> 3-Ketosucrose + FADH2

Compounds
* FAD (C00016, C27H33N9O15P2)
* Sucrose (C00089, C12H22O11)
* FADH2 (C01352, C27H35N9O15P2)
* 3-Ketosucrose (C05731, C12H20O11)

Substrate-product pairs
* FAD / FADH2 (RC00126)
* Sucrose / 3-Ketosucrose (RC00182)

Pathways
* Starch and sucrose metabolism (map00500)

Enzymes
* glucoside 3-dehydrogenase (acceptor) (EC 1.1.99.13)

Comment
* Same as: R06233
